NOTCH2: pathway-derived functional interactions
Reactome functional interaction network. Organism: Homo sapiens.

- NOTCH2 is acted on by [activation, catalysis] APH1A, APH1B, NCSTN, PSEN1, PSEN2, PSENEN.
- NOTCH2 is acted on by [catalysis] ADAM10, ADAM17, FURIN, MIB1, POFUT1.
- NOTCH2 is functionally linked, without direction, to [activation, inhibition] NOTCH2NLB.
- NOTCH2 is functionally linked, without direction, to [same complex, shared input] CNTN1, CREB1, CREBBP, DLL1, DLL4, EP300, JAG1, JAG2, KAT2B, MAML1, MAML2, MAML3, MDK, NOTCH1, NOTCH3, NOTCH4, RBPJ, RPS27A, SNW1, UBA52, UBB, UBC.
- NOTCH2 is inhibited by (-) [inhibition] TMED2.